Pathway figure: Enhanced Expression of miR-34a Enhances Escherichia coli Lipopolysaccharide-Mediated Endometritis by Targeting LGR4 to Activate the NFKB Pathway
Paper: Enhanced Expression of miR-34a Enhances Escherichia coli Lipopolysaccharide-Mediated Endometritis by Targeting LGR4 to Activate the NF-κB Pathway. Xiaofei Ma, et al. Oxid Med Cell Longev. 2021;2021:1744754. PMC8422159, F12
Possible Homo sapiens genes, matched automatically to the figure's text: TNF, MYD88, TLR4, LGR4

Caption: Schematic diagram depicting the signalling pathways for miR-34a in the regulation of LPS-triggered inflammatory responses in bovine endometrial cells.
